A pathway in Bos taurus.

Interactions (the order is not curated; it follows the arrows of the diagram):
1. (XRCC4, NHEJ1) leads to Ligase V

Also drawn, without a connecting line: (XRCC5, XRCC6); (PRKDC, XRCC5, XRCC6); (XRCC6, XRCC5, PRKDC)

Genes and proteins (7): PRKDC, XRCC5, XRCC6, XRCC4, NHEJ1, RAD50, MRE11

This is the pathway: Non-homologous end joining
Organism: Bos taurus. WikiPathways WP979.
This pathway was inferred from Homo sapiens pathway WP438 with a 91.0% conversion rate.
Classified as: non-homologous end joining pathway of double-strand break repair

(From http://en.wikipedia.org/wiki/Non-homologous_end_joining) Non-homologous end joining (NHEJ) is a pathway that repairs double-strand breaks in DNA. NHEJ is referred to as "non-homologous" because the break ends are directly ligated without the need for a homologous template, in contrast to homologous recombination, which requires a homologous sequence to guide repair. NHEJ is evolutionarily conserved throughout all kingdoms of life and is the predominant double-strand break repair pathway in mammalian cells.